Pathway: D-tagatose 6-phosphate degradation
Organism: Salmonella paratyphi A (strain ATCC 9150 / SARB42)

Class: Carbohydrate metabolism

Sub-pathway: D-glyceraldehyde 3-phosphate and glycerone phosphate from D-tagatose 6-phosphate
Step 2 of 2: D-tagatose-1,6-bisphosphate aldolase subunit GatY, gene gatY (SPA3122), UniProt Q5PL86, EC 4.1.2.40
  D-tagatofuranose 1,6-bisphosphate = D-glyceraldehyde 3-phosphate + dihydroxyacetone phosphate [RHEA:22948]
  Cofactors: Zn(2+)
  Evidence for the pathway: by sequence model
Step 2 of 2: D-tagatose-1,6-bisphosphate aldolase subunit GatZ, gene gatZ (SPA3126), UniProt Q5PL82
  Function: Component of the tagatose-1,6-bisphosphate aldolase GatYZ that is required for full activity and stability of the Y subunit. Could have a chaperone-like function for the proper and stable folding of GatY. When expressed alone, GatZ does not show any aldolase activity. Is involved in the catabolism of galactitol.
  Evidence for the pathway: by sequence model
